Ligand: [125I]Tyr3 SMS 201-995
Type: peptide

Targets:
- SST2 receptor [Sstr2] (agonist, full agonist; pKd 9.5; rat; PMID 2859510)
- SST2 receptor [SSTR2] (agonist, full agonist; pKd 9.9; human; PMID 10598788, 9652348)
- SST2 receptor [SSTR2] (agonist, full agonist; pIC50 8.9; human; PMID 11807604)
- SST5 receptor [SSTR5] (agonist, full agonist; pKd 9.6; human; PMID 10598788, 9652348)
- SST5 receptor [Sstr5] (agonist, full agonist; pKd 9.4; mouse; PMID 10818261)